TUBAP13 (Homo sapiens): relations recorded in Comparative Toxicogenomics Database

TUBAP13 is affected by benzo[a]pyrene [PMID 32234424].